Monoterpenoid biosynthesis (pathway)

ModelSEED model template for archaea, version 6. Each reaction is followed by the functional roles that bring it into a model.

H2O + Geranyldiphosphate => PPi + H+ + Fenchyl alcohol (rxn01467; conditional)
H2O + Geranyldiphosphate => PPi + H+ + Sabinene hydrate (rxn01468; conditional)
(+)-Bornyl-diphosphate <=> Geranyldiphosphate (rxn01469; conditional)
Geranyldiphosphate => PPi + H+ + Myrcene (rxn01471; conditional)
Geranyldiphosphate => PPi + H+ + Limonene (rxn01473; conditional)
NADPH + O2 + H+ + Limonene => H2O + NADP + (-)-trans-Carveol (rxn01786; conditional)
NADP + (-)-trans-Carveol <=> NADPH + H+ + Carvol (rxn02234; conditional)
NAD + (+)-trans-Carveol <=> NADH + H+ + Carvol (rxn04134; conditional)
NADP + L-Menthol <=> NADPH + H+ + l-Menthone (rxn01566; conditional)
NADPH + O2 + H+ + l-Menthone => H2O + NADP + Mentholactone (rxn13988; conditional)
NADP + (+)-Neomenthol <=> NADPH + H+ + l-Menthone (rxn01850; conditional)
NAD + 6-endo-Hydroxycineole <=> NADH + H+ + 6-Oxocineole (rxn02147; conditional)
NADPH + O2 + H+ + 6-Oxocineole => H2O + NADP + 1,6,6-Trimethyl-2,7-dioxabicyclo[3.2.2]nonan-3-one (rxn02148; conditional)
1,6,6-Trimethyl-2,7-dioxabicyclo[3.2.2]nonan-3-one <=> 4,5-Dihydro-5,5-dimethyl-4-(3-oxobutyl)furan-2(3H)-one (rxn11611; gapfilling)
NADPH + O2 + H+ + Deoxyloganin => H2O + NADP + Loganin (rxn02537; conditional)
NADPH + O2 + H+ + Loganin => 2 H2O + NADP + Secologanin (rxn02536; conditional)
Geranyldiphosphate => PPi + H+ + alpha-Pinene (rxn04018; conditional)
Geranyldiphosphate => PPi + H+ + beta-Pinene (rxn04019; conditional)
NADPH + O2 + H+ + 7-Deoxyloganate => H2O + NADP + Loganate (rxn04065; conditional)
S-Adenosyl-L-methionine + Loganate <=> S-Adenosyl-homocysteine + Loganin (rxn02535; conditional)
Geranyldiphosphate => PPi + H+ + (+)-Limonene (rxn04136; conditional)
NADPH + O2 + H+ + (+)-Limonene => H2O + NADP + (+)-trans-Carveol (rxn04135; conditional)
(L)-alpha-Terpineol <=> 1,8-Cineol (rxn04284; conditional)
H2O + Geranyldiphosphate => PPi + H+ + (+)-Linalool (rxn07447; conditional)
H2O + Geranyldiphosphate => PPi + H+ + Linalool (rxn07448; conditional)
H2O + Geranyldiphosphate => PPi + H+ + Geraniol (rxn12058; conditional)
2 NADP + 8-Hydroxygeraniol <=> 2 NADPH + 2 H+ + 8-Oxogeranial (rxn14222; gapfilling)
Geranyldiphosphate => PPi + H+ + Camphene (rxn14337; conditional)
NADPH + O2 + H+ + Limonene => H2O + NADP + (-)-trans-Isopiperitenol (rxn01787; conditional)
NAD + (-)-trans-Isopiperitenol <=> NADH + H+ + Isopiperitenone (rxn02336; conditional)
NADPH + H+ + Isopiperitenone <=> NADP + (+)-cis-Isopulegone (rxn14271; conditional)
(+)-cis-Isopulegone <=> Pulegone (rxn04280; gapfilling)
NADPH + O2 + H+ + Pulegone => 2 H2O + NADP + (+)-Menthofuran (rxn14129; conditional)
NADPH + O2 + H+ + Limonene => H2O + NADP + Perillyl alcohol (rxn01788; conditional)
NADPH + O2 + H+ + Loganate => 2 H2O + NADP + Secologanate (rxn04066; conditional)
S-Adenosyl-L-methionine + Secologanate <=> S-Adenosyl-homocysteine + Secologanin (rxn04067; conditional)
Loganate <=> H2O + 10-Deoxygeniposidic acid (rxn04127; gapfilling)